Relations of Homo sapiens JTB in Comparative Toxicogenomics Database, through Pathway Commons

JTB is affected by 17beta-hydroxy-17-methylestra-4,9,11-trien-3-one [PMID 17010196]; Lactic Acid [PMID 30851411]; atrazine [PMID 22378314]; benzo[a]pyrene [PMID 27901495]; chloropicrin [PMID 26352163]; cisplatin [PMID 27392435]; copper(II) sulfate [PMID 19549813]; cyclosporin A [PMID 27989131]; diazinon [PMID 22964155]; disodium selenite [PMID 18175754]; doxorubicin [PMID 29803840]; sunitinib [PMID 31533062].